Placental Angiogenesis in Mammals: A Review of the Regulatory Effects of Signaling Pathways and Functional Nutrients
Placental Angiogenesis in Mammals: A Review of the Regulatory Effects of Signaling Pathways and Functional Nutrients. Zihao Huang, et al. Adv Nutr. 2021 Nov;12(6):2415-2434. PMC8634476, F2

Overview of the Wnt signaling pathway. (A) Wnt/β-catenin signaling pathway. In the presence of Wnt ligands, the activity of the β-catenin destruction complex is inhibited, and β-catenin is accumulated in the cytoplasm, initiating transcription of target genes. The dotted arrow indicates that in the absence of Wnt ligands, β-catenin is phosphorylated and ubiquitinated by the destruction complex and subsequently degraded by the proteasome. In addition, extracellular factors such as dickkopfs (Dkks) and secreted Frizzled-related proteins (SFRPs) can inhibit the canonical Wnt signaling. (B) Wnt/planar cell polarity (PCP) signaling pathway. Aggregation of disheveled associated activator of morphogenesis 1 (DAAM1) activates Rho or Rac and subsequently regulates the transcription of target genes. (C) Wnt/Ca2+signaling pathway. The activation of frizzled (FZD) stimulates the release of calcium (Ca2+), which in turn promotes the signaling of calmodulin-dependent protein kinase II (CamK II) and nuclear factor of activated T cell (NFAT) pathways, leading to changes in gene transcription to affect the biological processes such as cell migration and adhesion. APC, adenomatous polyposis coli; CK1, casein kinase1; DAG, diacylglycerol; DVL, dishevelled; GSK3β, glycogen synthase kinase-3β; IP3, inositol 1,4,5-trisphosphate; JNK, c-Jun N-terminal kinase; LEF, lymphoid-enhancing factor; LRP5/6, LDL receptor-related protein 5/6; PIP2, phosphatidylinositol 4,5-bisphosphate; PKC, protein kinase C; PLC, phospholipase C; ROCK, Rho-associated protein kinase; ROR2, receptor tyrosine kinase-like orphan receptor; RYK, receptor-like tyrosine kinase; TCF, T-cell factor.

Text mining of the figure suggests these Homo sapiens genes: LRP6, LRP5, CTNNB1, APC, ROR2, RYK, RHO
